Biosynthesis of Streptide in Streptococcus thermophilus LMD-9

Organism: Streptococcus thermophilus LMD-9 (NCBI taxon 322159)
Biosynthetic class: ribosomal, RiPP
Locus: CP000419.1, positions 1259086-1262598. Evidence linking the locus to the compound: Heterologous expression [doi:10.1038/NCHEM.2237]
Annotation: completeness unknown, quality questionable.

Compounds
Streptide: C44H68N12O10S, 988.4800 Da; SMILES C[C@H](N)C(N[C@@H]1[C@@H](CCCN)C2=CC=CC3=C2NC=C3C[C@H](C(N[C@H](C(N[C@H](C(N[C@H](C(O)=O)CCSC)=O)C(C)C)=O)CCCCN)=O)NC(CNC([C@@H](CC(O)=O)NC(CNC1=O)=O)=O)=O)=O; structure evidence: Total synthesis [doi:10.1021/jacs.9b09067]

Genes, in cluster order
STER_1355 (ABJ66528.1; 363 aa, - strand): Predicted transporter
STER_1356 (ABJ66529.1; 439 aa, - strand): Radical SAM superfamily enzyme. predicted role: biosynthetic; domains Streptide_RRE, PF04055, Fer4_12, TIGR04085
STER_1357 (ABJ66530.1; 30 aa, - strand): Predicted protein
STER_1358 (ABJ66531.1; 286 aa, - strand): Transcriptional regulator, xre family. predicted role: biosynthetic; domains TIGR01716

References: PMID 25901822, doi:10.1038/NCHEM.2237, doi:10.1021/jacs.9b09067